Coelenterazines (cpd36559) in ModelSEED biochemistry

formula C20H14N3OR3, charge 0; SMILES *Cc1nc(-c2ccc(*)cc2)cn2c(O)c(Cc3ccc(*)cc3)nc12

Synonyms: a coelenterazine

MetaCyc Coelenterazines

Formed in:
- 3 Ca2+ + Coelenterazine-CBP <=> Coelenterazines + CBP-Calcium (rxn45078)
Consumed in:
- Coelenterazines + Coelenterazine-binding-proteins <=> Coelenterazine-CBP (rxn42061)
- O2 + Coelenterazines <=> CO2 + CPD-20235 (rxn44526, EC 1.13.12.5)
- Apoaequorins + Coelenterazines <=> Apoaequorins-with-CTZ (rxn45141)
- O2 + Coelenterazines <=> Coelenterazin-dioxetanone (rxn46739)
- O2 + 3 Ca2+ + Apoaequorins + Coelenterazines <=> CO2 + Excited-blue-fluorescent-proteins (rxn48151, EC 1.13.12.24)